gliotoxin inactivation (MetaCyc pathway; reactions matched in BKMS-react)

1. gliotoxin + NADPH + H+ = dithiolgliotoxin + NADP+
   enzyme:  (EC 1.8.1)
   note: natural substrates
   ids: MetaCyc RXN-16208
2. gliotoxin + NADH + H+ = dithiolgliotoxin + NAD+
   enzyme:  (EC 1.8.1)
   note: natural substrates
   ids: MetaCyc RXN-16208_WOP
3. S-adenosyl-L-methionine + dithiolgliotoxin = mono(methylsulfanyl)gliotoxin + S-adenosyl-L-homocysteine + H+
   enzyme:  (EC 2.1.1)
   note: natural substrates
   ids: MetaCyc RXN-16211
4. S-adenosyl-L-methionine + mono(methylsulfanyl)gliotoxin = bis(methylsulfanyl)gliotoxin + S-adenosyl-L-homocysteine + H+
   enzyme:  (EC 2.1.1)
   note: natural substrates
   ids: MetaCyc RXN-16212
Gene names in square brackets are Swiss-Prot proteins with that EC number.